Relations of Homo sapiens RPL29P15 in Comparative Toxicogenomics Database, through Pathway Commons

RPL29P15 is affected by Resveratrol [PMID 23557933]; chloropicrin [PMID 26352163].